anapleurotic synthesis of oxalacetate (BRENDA pathway; reactions matched in BKMS-react)

1. ATP + pyruvate + HCO3- + H+ = ADP + phosphate + oxaloacetate
   enzyme: pyruvate carboxylase (EC 6.4.1.1) [Homo sapiens PC; Mus musculus Pc; Saccharomyces cerevisiae S288C PYC1, PYC2; Bacillus subtilis subsp. subtilis str. 168 pyc]
   note: intermediate (carboxybiotin-[enzyme]); natural substrates
   ids: KEGG R00344; MetaCyc PYRUVATE-CARBOXYLASE-RXN; SABIO-RK 105; BRENDA BR153
Gene names in square brackets are Swiss-Prot proteins with that EC number.